Organism: Mus musculus

Ligands in cell-cell communication lists:
Tslp (Thymic stromal lymphopoietin): listed by CellChatDB v2; IL2 signalling; secreted signaling; KEGG: mmu04060

Receptor: Il7r+Crlf2